RHEA:14089: glycine transaminase

Enzyme classification: EC 2.6.1.4, glycine transaminase
Equation: glycine + 2-oxoglutarate = glyoxylate + L-glutamate
Participants:
- glycine [glycine zwitterion]: CHEBI:57305; formula C2H5NO2, charge 0; SMILES [NH3+]CC(=O)[O-]
- 2-oxoglutarate [2-oxoglutarate(2−)]: CHEBI:16810; formula C5H4O5, charge -2; SMILES O=C([O-])CCC(=O)C(=O)[O-]
- glyoxylate: CHEBI:36655; formula C2HO3, charge -1; SMILES O=CC(=O)[O-]
- L-glutamate [L-glutamate(1−)]: CHEBI:29985; formula C5H8NO4, charge -1; SMILES [NH3+][C@@H](CCC(=O)[O-])C(=O)[O-]
Reaction SMILES (left to right): [NH3+]CC(=O)[O-].O=C([O-])CCC(=O)C(=O)[O-]>>[H]C(=O)C(=O)[O-].[NH3+][C@@H](CCC(=O)[O-])C(=O)[O-]
Status: approved, chemically balanced.
Gene Ontology function: GO:0047958 glycine:2-oxoglutarate transaminase activity
Cross-references: MetaCyc GLYCINE-AMINOTRANSFERASE-RXN; KEGG R00372
Specific form of: an L-alpha-amino acid + glyoxylate = a 2-oxocarboxylate + glycine (RHEA:81619)

Enzymes curated in Swiss-Prot (6 proteins, 5 organisms):
- Arabidopsis thaliana (Mouse-ear cress): GGAT1, Glutamate--glyoxylate aminotransferase 1 (Q9LR30; experimental; PMID:12529529); GGAT2, Glutamate--glyoxylate aminotransferase 2 (Q9S7E9; experimental; PMID:12529529)
- Homo sapiens (Human): AADAT, Kynurenine/alpha-aminoadipate aminotransferase, mitochondrial (Q8N5Z0; experimental; PMID:18620547)
- Bos taurus (Bovine): AADAT, Kynurenine/alpha-aminoadipate aminotransferase, mitochondrial (Q5E9N4; by similarity)
- Mus musculus (Mouse): Aadat, Kynurenine/alpha-aminoadipate aminotransferase, mitochondrial (Q9WVM8; by similarity)
- Rattus norvegicus (Rat): Aadat, Kynurenine/alpha-aminoadipate aminotransferase, mitochondrial (Q64602; by similarity)

Literature: PMID:38593075, PMID:18620547, PMID:12529529
